zinc mesoporphyrin
Rattus norvegicus, Comparative Toxicogenomics Database, MeSH C058069

Zinc mesoporphyrin results in decreased activity of protein:
- Hmox1, Hmox2 (PMID 21448202)
